Coenzyme A biosynthesis, archaea, 2-oxoisovalerate => 4-phosphopantoate => CoA
KEGG module M00914
Class: Pathway modules > Metabolism of cofactors and vitamins > Cofactor and vitamin metabolism

## Reaction steps
Step 1: 3-Methyl-2-oxobutanoic acid => 2-Dehydropantoate. 5,10-Methylenetetrahydrofolate + 3-Methyl-2-oxobutanoic acid + H2O <=> Tetrahydrofolate + 2-Dehydropantoate (R01226, EC 2.1.2.11); catalysed by 3-methyl-2-oxobutanoate hydroxymethyltransferase (panB, K00606). Genes: budding yeast ECM31; Arabidopsis KPHMT1, PANB2; E. coli panB.
Step 2: 2-Dehydropantoate => (R)-Pantoate. (R)-Pantoate + NADP+ <=> 2-Dehydropantoate + NADPH + H+ (R02472, EC 1.1.1.169); catalysed by 2-dehydropantoate 2-reductase (panE, apbA, K00077). Genes: budding yeast PAN5; E. coli panE.
Step 3: (R)-Pantoate => (R)-4-Phosphopantoate. ATP + (R)-Pantoate <=> ADP + (R)-4-Phosphopantoate (R09378, EC 2.7.1.169); catalysed by pantoate kinase (pok, K06982).
Step 4: (R)-4-Phosphopantoate => D-4'-Phosphopantothenate. ATP + (R)-4-Phosphopantoate + beta-Alanine <=> AMP + Diphosphate + D-4'-Phosphopantothenate (R09379, EC 6.3.2.36); catalysed by 4-phosphopantoate---beta-alanine ligase (pps, K09722).
Step 5: D-4'-Phosphopantothenate => (R)-4'-Phosphopantothenoyl-L-cysteine. CTP + D-4'-Phosphopantothenate + L-Cysteine <=> CMP + Diphosphate + (R)-4'-Phosphopantothenoyl-L-cysteine (R04231, EC 6.3.2.5); catalysed by phosphopantothenoylcysteine decarboxylase / phosphopantothenate---cysteine ligase (coaBC, dfp, K13038). Genes: E. coli dfp.
Step 6: (R)-4'-Phosphopantothenoyl-L-cysteine => Pantetheine 4'-phosphate. (R)-4'-Phosphopantothenoyl-L-cysteine <=> Pantetheine 4'-phosphate + CO2 (R03269, EC 4.1.1.36); catalysed by phosphopantothenoylcysteine decarboxylase / phosphopantothenate---cysteine ligase (coaBC, dfp, K13038). Genes: E. coli dfp.
Step 7: Pantetheine 4'-phosphate => Dephospho-CoA. ATP + Pantetheine 4'-phosphate <=> Diphosphate + Dephospho-CoA (R03035, EC 2.7.7.3); catalysed by pantetheine-phosphate adenylyltransferase (K02201). Genes: budding yeast CAB4; Arabidopsis COAD.
Step 8: Dephospho-CoA => CoA. GTP + Dephospho-CoA <=> GDP + CoA (R12608, EC 2.7.1.237, 2.7.1.-); catalysed by GTP-dependent dephospho-CoA kinase (dpck, K09735).

## Required orthologs, block by block
Step 1: 3-methyl-2-oxobutanoate hydroxymethyltransferase (panB, K00606)
Step 2: 2-dehydropantoate 2-reductase (panE, apbA, K00077)
Step 3: pantoate kinase (pok, K06982)
Step 4: 4-phosphopantoate---beta-alanine ligase (pps, K09722)
Step 5: phosphopantothenoylcysteine decarboxylase / phosphopantothenate---cysteine ligase (coaBC, dfp, K13038)
Step 6: pantetheine-phosphate adenylyltransferase (K02201)
Step 7: GTP-dependent dephospho-CoA kinase (dpck, K09735)

## Logical definition
K00606 K00077 K06982 K09722 K13038 K02201 K09735

## Organisms with the complete set
- 154 genomes: Archaea 154
- Including Pyrococcus furiosus DSM 3638, Pyrococcus furiosus COM1, Pyrococcus horikoshii, Pyrococcus abyssi, Pyrococcus sp. NA2, Pyrococcus yayanosii

## Pathways
- Pantothenate and CoA biosynthesis (map00770)
- Metabolic pathways (map01100)
- Biosynthesis of cofactors (map01240)

## References
- Shimosaka T et al. Identification of Dephospho-Coenzyme A (Dephospho-CoA) Kinase in Thermococcus kodakarensis and Elucidation of the Entire CoA Biosynthesis Pathway in Archaea. mBio 10:e01146-19 (2019) doi:10.1128/mBio.01146-19
